Abhd5, abhydrolase domain containing 5 (Mus musculus)

Lipid-related gene in the LIPID MAPS Proteome Database (LMP002228). Gene ID 67469. UniProt Q9DBL9.

Synonyms: 1300003D03Rik; 2010002J10Rik; CDS; CGI-58; IECN5; NCIE2
Alternate names: 1-acylglycerol-3-phosphate O-acyltransferase ABHD5; lipid droplet-binding protein CGI-58; abhydrolase domain-containing protein 5
Map Location: 9 F4 9
EC Number: 2.3.1.51
Catalytic Activity: Acyl-CoA + 1-acyl-sn-glycerol 3-phosphate = CoA + 1,2-diacyl-sn-glycerol 3-phosphate.
Function: Lysophosphatidic acid acyltransferase which functions in phosphatidic acid biosynthesis. May regulate the cellular storage of triacylglycerol through activation of the phospholipase PNPLA2. Involved in keratinocyte differentiation. {ECO:0000269 PubMed:16679289}.
Similarity: Belongs to the peptidase S33 family. ABHD4/ABHD5 subfamily. {ECO:0000305}.
Subcellular Location: Cytoplasm. Lipid droplet. Note=Colocalized with PLIN and ADRP on the surface of lipid droplets. The localization is dependent upon the metabolic status of the adipocytes and the activity of PKA.
Subunit: Interacts with ADRP (By similarity). Interacts with PLIN. Interacts with and PNPLA2. Interacts with PLIN5; promotes interaction with PNPLA2. {ECO:0000250, ECO:0000269 PubMed:15292255, ECO:0000269 PubMed:16679289, ECO:0000269 PubMed:19064991, ECO:0000269 PubMed:21148142}.
Tissue Specificity: Highly expressed in the adipose tissue and testes. Weakly expressed in the liver, muscle, kidney, and heart. Expressed by upper epidermal layers and dermal fibroblasts in skin, hepatocytes and hypothalamus in brain (at protein level). {ECO:0000269 PubMed:15292255, ECO:0000269 PubMed:16679289, ECO:0000269 PubMed:18832586}.
Reactome pathways: Hormone-sensitive lipase (HSL)-mediated triacylglycerol hydrolysis; Lipid digestion, mobilization, and transport; Metabolism; Metabolism of lipids and lipoproteins
GO function: 1-acylglycerol-3-phosphate O-acyltransferase activity (IEA)
GO process: cell differentiation (IEA); fatty acid metabolic process (IEA); lipid metabolic process (ISA); negative regulation of sequestering of triglyceride (IDA); phosphatidic acid biosynthetic process (ISS); positive regulation of lipoprotein lipase activity (IDA); positive regulation of triglyceride catabolic process (IDA)
GO component: cytosol (IDA); lipid particle (IDA); nucleus (IEA)
Domains: Alpha/Beta hydrolase fold; Alpha/beta hydrolase fold-1